Ing1 (MGI:MGI:1349481)
GO-CAM causal activity model. Organism: Mus musculus.

Annotated activities:
- Ing1 acts causally upstream of or within positive regulation of DNA-templated transcription [PMID 16098148]
- Ing1 acts causally upstream of or within regulation of programmed cell death [PMID 12054579]
- Ing1 acts causally upstream of or within protein import into nucleus (occurs in mammary gland epithelial cell) [PMID 12054579]
Other statements:
- Ing1 (located in nucleus) [PMID 12054579]